MNXR166807: reaction in the MetaNetX namespace

Reaction: a fatty acid (MNXM1371144) + 1'-[1,2-diacyl-sn-glycero-3-phospho],3'-[1-acyl-sn-glycero-3-phospho]-glycerol (MNXM733508) = a cardiolipin (MNXM731149) + H2O (WATER)
Not balanced or not checked.
Compounds:
- a fatty acid (MNXM1371144; chebi:28868), CO2*, charge -1, SMILES [*]C(=O)[O-]
- 1'-[1,2-diacyl-sn-glycero-3-phospho],3'-[1-acyl-sn-glycero-3-phospho]-glycerol (MNXM733508; chebi:64743), C12H17O16P2*3, charge -2, SMILES [*]C(=O)OC[C@@H](O)COP(=O)([O-])OCC(O)COP(=O)([O-])OC[C@@H](COC([*])=O)OC([*])=O
- a cardiolipin (MNXM731149; chebi:62237), C13H16O17P2*4, charge -2, SMILES [*]C(=O)OC[C@H](COP(=O)([O-])OCC(O)COP(=O)([O-])OC[C@@H](COC([*])=O)OC([*])=O)OC([*])=O
- H2O (WATER; mnx:WATER), H2O, charge 0, SMILES [H]O[H]

The same reaction in each source database:
- Rhea 32935: a cardiolipin + H2O = 1'-[1,2-diacyl-sn-glycero-3-phospho],3'-[1-acyl-sn-glycero-3-phospho]-glycerol + a fatty acid + H(+)
